Organism: Homo sapiens
Source: TRRUST v2
Content: regulatory links found by sentence-based text mining and checked by hand

Activated targets (1):
- HBEGF (heparin binding EGF like growth factor): PMID 22641673

Targets, direction not stated (2):
- ACACB (acetyl-CoA carboxylase beta): PMID 11076940
- SLC9A2 (solute carrier family 9 member A2): PMID 11254504

Transcription factor: MYOD1 (myogenic differentiation 1)
